Protein: Map3k11 (mitogen-activated protein kinase kinase kinase 11)
Species: Mus musculus
Database: PhosphoSitePlus regulatory sites
Protein type: EC 2.7.11.25; KINASE; Kinase, protein; Protein kinase, Ser/Thr (non-receptor); Protein kinase, TKL
UniProt: Q80XI6

Modified sites with a known effect (3):
- T278 phosphorylation: LAREWHKtTQMSAAG | domain PK_Tyr_Ser-Thr | function: enzymatic activity, induced | PMID 34324442
- S282 phosphorylation: WHKTTQMsAAGTYAW | domain PK_Tyr_Ser-Thr | function: enzymatic activity, induced | PMID 34324442
- S675 phosphorylation: LSRERGEsPTAPPPA | function: enzymatic activity, inhibited | PMID 37085815
